ModelSEED biochemistry: transport reactions without an EC number (part 14 of 32)

5116 reactions.

2 H+ [inside] + 2 Cytochrome c3+ [outside] + D-Lactate [inside] <=> Pyruvate [inside] + 2 H+ [outside] + 2 Cytochrome c2+ [outside]
  D-lactate dehydrogenase, cytosolic/mitochondrial, rxn13246; BiGG D-LACDcm; also called D-lactate dehydrogenase
Pyruvate [outside] + D-Lactate [inside] <=> Pyruvate [inside] + D-Lactate [outside]
  D-lactate/pyruvate antiport, mitochondrial, rxn13247; dG'0 0.0 +/- 1.1 kcal/mol (Group contribution); BiGG D-LACt2m; also called D-lactate/pyruvate antiport
Fe+2 [inside] <=> Fe+2 [outside]
  iron (II) uptake (mitochondrial), rxn13286; MetaCyc TRANS-RXN-8; BiGG FE2t, FE2t1, FE2tex, FE2tpp, FE2utm, FEtm; Rhea 28486, 28487, 28488, 28489; also called EX_fe2_e; TRANS-RXN-8.cp; TRANS-RXNBWI-115534; ferrous iron transport; obsolete duplicate of rxn08475, rxn08476, rxn10963, rxn33142, rxn34369
Farnesyldiphosphate [inside] <=> Farnesyldiphosphate [outside]
  farnesyl diphosphate transport (mitochondrial), rxn13290; BiGG FRDPtm; also called farnesyl diphosphate transport; farnesyl pyrophosphate transport
Glycerophosphocholine [outside] <=> Glycerophosphocholine [inside]
  glycero-3-phosphocholine transport (extracellular to cytosol), rxn13291; BiGG G3PCt, G3PCtex; Rhea 32911, 32912, 32913, 32914; also called glycero-3-phosphocholine transport; glycero-3-phosphocholine transport via diffusion; obsolete duplicate of rxn08554
sn-glycero-3-Phospho-1-inositol [outside] <=> sn-glycero-3-Phospho-1-inositol [inside]
  glycero-3-phospho-1-inositol transport (extracellular to cytosol), rxn13292; BiGG G3PIt, G3PItex; Rhea 32915, 32916, 32917, 32918; also called glycero-3-phospho-1-inositol transport; glycero-3-phospho-1-inositol transport via diffusion; obsolete duplicate of rxn08564
GDP-mannose [inside] + GMP [outside] <=> GDP-mannose [outside] + GMP [inside]
  GDP-mannose antiport, rxn13296; BiGG GDPMANNtg
Glycogen [inside] <=> Glycogen [outside]
  Glycogen vacuolar 'transport' via autophagy, rxn13298; BiGG GLCNtv, GLYCOGENtex, GLYCOGENtpp; also called Glycogen transport in; Glycogen transport via autophagy; obsolete duplicate of rxn05580, rxn30289, rxn30290
L-Glutamine [inside] + H+ [outside] <=> L-Glutamine [outside] + H+ [inside]
  L-glutamine transport in via proton antiport (vacuolar), rxn13301; BiGG GLNt6; also called L-glutamine transport in via proton antiport
L-Glutamine [outside] + H+ [outside] <=> L-Glutamine [inside] + H+ [inside]
  L-glutamine transport out via proton symport, vacuolar, rxn13302; BiGG AGP1_4, DIP5_6, GAP1_8, GLNt2, GLNt2n, GLNt2r; also called General amino acid permease AGP1; L-glutamine reversible transport via proton symport; L-glutamine transport out via proton symport; amino acid transporter (gln-L); obsolete duplicate of rxn09678, rxn09814, rxn34375, rxn34499
L-Glutamate [outside] + H+ [outside] <=> L-Glutamate [inside] + H+ [inside]
  L-glutamate transport out via proton symport, vacuolar, rxn13303; dG'0 0.0 +/- 1.1 kcal/mol (Group contribution); BiGG AGC1_1, GLUt2, GLUt2m, GLUt2n, GLUt2r, GLUt2rpp; also called Amino acid transporter (glu-L); L-glutamate reversible transport via proton symport; L-glutamate transport in via proton symport; L-glutamate transport in/out via proton symporter; obsolete duplicate of rxn05297, rxn08631, rxn09751, rxn09813, rxn34378
L-Glutamate [inside] <=> L-Glutamate [outside]
  TRANS-RXN-232.cm, rxn13304; dG'0 0.0 +/- 1.1 kcal/mol (Group contribution); MetaCyc TRANS-RXN-211, TRANS-RXN-232, TRANS-RXN-234; BiGG AGP1_1, AGP3_1, DIP5_1, GAP1_1, GLUt7m, GLUtex; Rhea 66336, 66337, 66338, 66339; also called EX_glu_L_e; General amino acid permease AGP1; Glutamate transport (uniporter); JM_Cre_612; obsolete duplicate of rxn08633, rxn10917, rxn29088, rxn31191
Glyoxalate [inside] <=> Glyoxalate [outside]
  TRANS-RXNAVI-26408.ce.brachyexp.GLYOX_GLYOX, rxn13305; dG'0 0.0 +/- 0.8 kcal/mol (Group contribution); MetaCyc RXN0-1982; BiGG GLXt, GLXtp; Rhea 29723, 29724, 29725, 29726; also called JM_Cre_661; RXN0-1982.cp; glyoxylate transport; obsolete duplicate of rxn09839, rxn28610, rxn34139, rxn34224
GDP [outside] + GTP [inside] + H+ [inside] <=> GDP [inside] + GTP [outside] + H+ [outside]
  GTP/GDP translocase, mitochondrial (electroneutral), rxn13307; BiGG GTPt2m; also called GTP/GDP translocase, (electroneutral)
H2O2 [inside] <=> H2O2 [outside]
  hydrogen peroxide nuclear transport, rxn13308; dG'0 0.0 +/- 0.0 kcal/mol (Group contribution); MetaCyc TRANS-RXN-284, TRANS-RXN0-572; BiGG H2O2tex, H2O2tn; also called R_Intracellular_H2O2_transport; diffusion of hydrogen peroxide across the inner membrane; diffusion of hydrogen peroxide across the outer membrane; hydrogen peroxide transport; obsolete duplicate of rxn08685, rxn31565, rxn34504
H2CO3 [inside] <=> H2CO3 [outside]
  bicarbonate nuclear transport via diffusion, rxn13310; dG'0 0.0 +/- 0.0 kcal/mol (Group contribution); BiGG HCO3tn; Rhea 28695, 28696, 28697, 28698; also called EX_h2co3_e; H2CO3 transport; H2CO3TP; H2CO3transport; obsolete duplicate of rxn10826, rxn29060, rxn29238, rxn31553
Hexacosanoyl-CoA [inside] <=> Hexacosanoyl-CoA [outside]
  fatty acid intracellular transport, rxn13312; BiGG HEXCCOAtx
all-trans-Hexaprenyl diphosphate [inside] <=> all-trans-Hexaprenyl diphosphate [outside]
  all-trans-hexaprenyl diphosphate transport, mitochondrial, rxn13313; BiGG HEXDPtm; also called all-trans-hexaprenyl diphosphate transport
H+ [outside] + L-Histidine [inside] <=> H+ [inside] + L-Histidine [outside]
  L-histidine transport in via proton antiport (vacuolar), rxn13314; BiGG HISt6; also called L-histidine transport in via proton antiport
Isoamyl acetate [inside] <=> Isoamyl acetate [outside]
  Isoamyl acetate transport (extracellular), rxn13315; BiGG IAMACt; also called Isoamyl acetate transport
Isoamyl alcohol [inside] <=> Isoamyl alcohol [outside]
  isoamyl alcohol transport (extracellular), rxn13316; dG'0 0.0 +/- 1.0 kcal/mol (Group contribution); BiGG IAMOHt, IAMOHtm; also called isoamyl alcohol transport
Isoamyl alcohol [inside] <=> Isoamyl alcohol [outside]
  isoamyl alcohol transport (mitochondrial), rxn13317; dG'0 0.0 +/- 1.0 kcal/mol (Group contribution); BiGG IAMOHt, IAMOHtm; also called isoamyl alcohol transport; obsolete duplicate of rxn13316
isobutyl acetate [inside] <=> isobutyl acetate [outside]
  Isobutyl acetate transport (extracellular), rxn13318; BiGG IBUTACt; also called Isobutyl acetate transport
Isobutyl alcohol [inside] <=> Isobutyl alcohol [outside]
  isobutyl alcohol transport (extracellular), rxn13319; dG'0 0.0 +/- 0.9 kcal/mol (Group contribution); BiGG IBUTOHt, IBUTOHtm; also called isobutyl alcohol transport
Isobutyl alcohol [inside] <=> Isobutyl alcohol [outside]
  isobutyl alcohol transport (mitochondrial), rxn13320; dG'0 0.0 +/- 0.9 kcal/mol (Group contribution); BiGG IBUTOHt, IBUTOHtm; also called isobutyl alcohol transport; obsolete duplicate of rxn13319
H+ [outside] + L-Isoleucine [inside] <=> H+ [inside] + L-Isoleucine [outside]
  L-isoleucine transport in via proton antiport (vacuolar), rxn13321; dG'0 0.0 +/- 1.3 kcal/mol (Group contribution); MetaCyc TRANS-RXN-281; BiGG ILEt6; also called L-isoleucine transport in via proton antiport; L-isoleucine:proton antiport
H+ [outside] + L-Isoleucine [outside] <=> H+ [inside] + L-Isoleucine [inside]
  L-isoleucine transport out via proton symport, vacuolar, rxn13322; dG'0 0.0 +/- 1.3 kcal/mol (Group contribution); BiGG AGP1_6, BAP2_2, BAP3_2, GAP1_10, ILEt2, ILEt2r; also called Branched chain amino acid:H+ symporter (Isoleucine); L-isoleucine reversible transport via proton symport; L-isoleucine transport in via proton symport; L-isoleucine transport out via proton symport; obsolete duplicate of rxn05244, rxn08746, rxn34385, rxn34507
L-Isoleucine [outside] <=> L-Isoleucine [inside]
  Isoleucine transport from mitochondria to cytosol, rxn13323; dG'0 0.0 +/- 1.3 kcal/mol (Group contribution); BiGG ILEtex, ILEtmi; also called EX_ile_L_e; Isoleucine transport; L-isoleucine transport via diffusion; obsolete duplicate of rxn08747, rxn10933, rxn33577
Tryptophol [inside] <=> Tryptophol [outside]
  Tryptophol transport (extracellular, rxn13324; BiGG IND3ETHt, IND3ETHtm; also called Tryptophol transport
Tryptophol [inside] <=> Tryptophol [outside]
  Tryptophol transport (mitochondrial), rxn13325; BiGG IND3ETHt, IND3ETHtm; also called Tryptophol transport; obsolete duplicate of rxn13324
Isopentenyldiphosphate [inside] <=> Isopentenyldiphosphate [outside]
  Isopentenyl diphosphate transport, mitochondrial, rxn13332; BiGG IPDPtm; also called Isopentenyl diphosphate transport; isopentenyl-diphosphate transport
2 H+ [inside] + 2 Cytochrome c3+ [outside] + L-Lactate [inside] <=> Pyruvate [inside] + 2 H+ [outside] + 2 Cytochrome c2+ [outside]
  L-Lactate dehydrogenase, cytosolic/mitochondrial, rxn13333; BiGG L-LACD2cm; also called L-Lactate dehydrogenase
H+ [inside] + L-Lactate [inside] <=> H+ [outside] + L-Lactate [outside]
  L-lactate transport, mitochondrial, rxn13334; dG'0 0.0 +/- 0.7 kcal/mol (Group contribution); MetaCyc TRANS-RXN-104; BiGG L-LACt2, L-LACt2r, L-LACt2rpp, L-LACt4, L-LACtm, L_LACt2r; Rhea 29415, 29416, 29417, 29418; also called L-lactate reversible transport via proton symport; L-lactate transport; L-lactatereversibletransportviaprotonsymport; TRANS-RXN-104.cp; obsolete duplicate of rxn05602, rxn08794
Cytidine [inside] <=> Cytidine [outside]
  L-cystine transport via proton symport (vacuolar), rxn13338; BiGG CYTDtex, LCYSTintv; also called EX_cytd_e; L-cystine transport via proton symport; cytidine transport via diffusion; obsolete duplicate of rxn08290, rxn10997
H+ [outside] + L-Leucine [inside] <=> H+ [inside] + L-Leucine [outside]
  L-leucine transport in via proton antiport (vacuolar), rxn13339; dG'0 0.0 +/- 1.3 kcal/mol (Group contribution); MetaCyc TRANS-RXN0-270; BiGG LEUt6; Rhea 28731, 28732, 28733, 28734; also called L-leucine transport in via proton antiport; L-leucine:proton antiport; TRANS-RXN0-270.cp
H+ [outside] + L-Leucine [outside] <=> H+ [inside] + L-Leucine [inside]
  L-leucine transport out via proton symport, vacuolar, rxn13340; dG'0 0.0 +/- 1.3 kcal/mol (Group contribution); BiGG AGP1_7, BAP2_3, BAP3_3, GAP1_11, GNP1_4, LEUt2; also called Branched chain amino acid:H+ symporter (Leucine); L-leucine reversible transport via proton symport; L-leucine transport in/out via proton symport; L-leucine transport out via proton symport; obsolete duplicate of rxn05243, rxn08785, rxn34387, rxn34508
L-Lysine [inside] + H+ [outside] <=> L-Lysine [outside] + H+ [inside]
  L-lysine transport in via proton antiport (vacuolar), rxn13343; MetaCyc TRANS-RXN-401; BiGG LYSt3, LYSt3pp, LYSt3r, LYSt6; Rhea 70795, 70796, 70797, 70798; also called L-lysine transport in via proton antiport; L-lysine transport out via proton antiport; L-lysine transport out via proton antiport reversible; L-lysine:H+ antiport; obsolete duplicate of rxn05305, rxn08855
Ins(1,4,5)P3 [inside] <=> Ins(1,4,5)P3 [outside]
  1D-myo-Inositol 1,4,5-trisphosphate nuclear transport via diffusion, rxn13345; BiGG MI145Ptn; also called 1D-myo-Inositol 1,4,5-trisphosphate transport via diffusion
Phytate [inside] <=> Phytate [outside]
  inositol hexakisphosphate nuclear transport (diffusion), rxn13346; BiGG MINOHPtexi, MINOHPtn; also called inositol hexakisphosphate transport (diffusion); myo-inositol phosphate transport via diffusion; obsolete duplicate of rxn08925, rxn32877, rxn32879
NADP [inside] <=> NADP [outside]
  NADP transporter, rxn13360; BiGG NADPt
NAD [outside] <=> NAD [inside]
  NAD(+) transport (Peroxisomal membrane), rxn13361; MetaCyc RXN-5802; BiGG NADtn, YEA6, YIA6; also called NAD transport through pores; NAD(+) transport; NAD+ transport; Putative NAD+ transporter
N,N-bisformyl-dityrosine [inside] <=> N,N-bisformyl-dityrosine [outside]
  N,N-bisformyl-dityrosine transport (extracellular), rxn13362; BiGG NFORTYRt; also called N,N-bisformyl-dityrosine transport
NH3 [inside] <=> NH3 [outside]
  ammonia nuclear transport, rxn13364; dG'0 0.0 +/- 0.0 kcal/mol (Group contribution); MetaCyc RXN-9615, TRANS-RXN-173, TRANS-RXN0-206, TRANS-RXN0-544; BiGG MEP1, MEP2, MEP3, NH3t, NH4t, NH4tex; Rhea 28747, 28748, 28749, 28750; also called Ammonia transport via diffusion; Ammonium transporter MEP1; EX_nh4_e; NH3 transport; obsolete duplicate of rxn05466, rxn08986, rxn08987, rxn09736, rxn09835, rxn29187, rxn29241, rxn29242, rxn39085
Oxaloacetate [inside] <=> Oxaloacetate [outside]
  Oxaloacetate transport, rxn13365; dG'0 0.0 +/- 1.0 kcal/mol (Group contribution); MetaCyc RXN-13407, TRANS-RXN-226; BiGG OAAt; also called JM_Cre_602; RXN-13407.cm; R_TCX17; TRANS-RXN-226.cd
octadecadienoate (n-C18:2) [outside] <=> octadecadienoate (n-C18:2) [inside]
  Octadecynoate (n-C18:2) transport in via uniport, rxn13366
alpha-Tolualdehyde [inside] <=> alpha-Tolualdehyde [outside]
  Phenylacetaldehyde transport (extracellular), rxn13373; MetaCyc TRANS-RXN0-284; BiGG PACALDt, PACALDtex, PACALDtm; also called Phenylacetaldehyde transport; phenethylacetaldehyde transport via diffusion; obsolete duplicate of rxn09061, rxn13374
alpha-Tolualdehyde [inside] <=> alpha-Tolualdehyde [outside]
  Phenylacetaldehyde transport (mitochondrial), rxn13374; MetaCyc TRANS-RXN0-284; BiGG PACALDt, PACALDtex, PACALDtm; also called Phenylacetaldehyde transport; phenethylacetaldehyde transport via diffusion; obsolete duplicate of rxn09061, rxn13373
pendp [inside] <=> pendp [outside]
  all-trans-Pentaprenyl diphosphate transport, mitochondrial, rxn13376; BiGG PENDPtm; also called all-trans-Pentaprenyl diphosphate transport
Phenethyl acetate [inside] <=> Phenethyl acetate [outside]
  Phenethyl acetate transport (extracellular), rxn13377; BiGG PHEACt; also called Phenethyl acetate transport
Phytosphingosine 1-phosphate [inside] <=> Phytosphingosine 1-phosphate [outside]
  phytosphinganine 1-phosphate endoplasmic reticular transport, rxn13390; BiGG PSPH1Pter; also called phytosphinganine 1-phosphate transport
H+ [inside] + Putrescine [outside] <=> H+ [outside] + Putrescine [inside]
  putrescine transport in via proton antiport, irreversible, rxn13392; MetaCyc TRANS-RXN-425; BiGG PTRCt3i; also called putrecine:proton antiporter (reversible); putrescine:proton antiport
Putrescine [inside] <=> Putrescine [outside]
  putrescine excretion (cytosol to extracellular), rxn13393; BiGG PTRCtex, PTRCtex2; also called putrescine excretion; putrescine transport via diffusion; obsolete duplicate of rxn09216, rxn33115
Sphinganine 1-phosphate [inside] <=> Sphinganine 1-phosphate [outside]
  sphinganine 1-phosphate endoplasmic reticular transport, rxn13396; BiGG SPH1Pter; Rhea 38671, 38672, 38673, 38674; also called sphinganine 1-phosphate transport
Spermidine [inside] <=> Spermidine [outside]
  spermidine excretion (cytosol to extracellular), rxn13397; BiGG SPMDtex, SPMDtex2; Rhea 35039, 35040, 35041, 35042; also called spermidine excretion; spermidine transport via diffusion; obsolete duplicate of rxn09266
H+ [inside] + Spermine [outside] <=> H+ [outside] + Spermine [inside]
  spermine transport via proton antiport irreversible, rxn13398; BiGG SPRMt2i
Taurine [inside] <=> Taurine [outside]
  taurine transport, rxn13402; BiGG TAURt, TAURtex; Rhea 66328, 66329, 66330, 66331; also called taurine transport via diffusion; obsolete duplicate of rxn09286
H2O [inside] + ATP [inside] + Taurocholate [outside] => ADP [inside] + Phosphate [inside] + H+ [inside] + Taurocholate [inside]
  Taurcholate via ABC system (vacuolar), rxn13403; dG'0 -6.3 +/- 0.1 kcal/mol (eQuilibrator); BiGG TCHOLAabcv; Rhea 65964, 65965, 65966, 65967; also called Taurcholate via ABC system
trdox [inside] <=> trdox [outside]
  oxidized thioredoxin peroxisomal transport via diffusion, rxn13406; BiGG TRDOXtp; also called oxidized thioredoxin transport via diffusion
trdrd [inside] <=> trdrd [outside]
  reduced thioredoxin peroxisomal transport via diffusion, rxn13407; BiGG TRDRDtp; also called reduced thioredoxin transport via diffusion
Lignoceroyl-CoA [inside] <=> Lignoceroyl-CoA [outside]
  fatty acid intracellular transport, rxn13409; BiGG TTCCOAtx
H+ [outside] + L-Tyrosine [inside] <=> H+ [inside] + L-Tyrosine [outside]
  L-tyrosine transport in via proton antiport (vacuolar), rxn13411; BiGG TYRt6; also called L-tyrosine transport in via proton antiport
UDP-galactose [inside] <=> UDP-galactose [outside]
  TRANS-RXNBWI-115630.cg.maizeexp.UDP-GALACTOSE_UDP-GALACTOSE, rxn13413; BiGG UDPGALt2g, UDPGALtex; also called UDPgalactose transport; UDPgalactose transport via diffusion; obsolete duplicate of rxn09349, rxn29910, rxn32697, rxn32699, rxn32705
UTP [inside] + 2 H+ [inside] + UMP [outside] <=> UTP [outside] + 2 H+ [outside] + UMP [inside]
  UTP/UMP antiport, rxn13415; BiGG UTPtm
Fe+3 [inside] + carboxymycobactin-T--R8-carbon--final-carbon-is-carboxyl-group [outside] <=> iron-III--chelated-carboxymycobactin-T--R8-carbon--final-carbon-is-carboxyl-group [outside]
  carboxymycobactin-Fe3-loading, rxn13439; not balanced as written (MI:Fe:-1/H:-2|CI:-3)
H+ [outside] + heptadecanoate (C17:0) [outside] <=> H+ [inside] + heptadecanoate (C17:0) [inside]
  Heptadecanoate-transport-via-proton-symport, rxn13478; BiGG HPDCAt2
D-fructose-6-phosphate [outside] <=> D-fructose-6-phosphate [inside]
  Fructose-6-phosphate transport via phosphate antiport (periplasm), rxn13638; BiGG F6Pt6_2pp, F6Ptex; also called Fructose-6-phosphate transport via phosphate antiport; fructose 6-phosphate transport via diffusion; obsolete duplicate of rxn08432
D-glucose-6-phosphate [outside] <=> D-glucose-6-phosphate [inside]
  Glucose-6-phosphate transport via phosphate antiport (periplasm), rxn13641; BiGG G6Pt6_2pp, G6Pter, G6Ptex; also called Glucose-6-phosphate transport via phosphate antiport; glucose 6-phosphate transport via diffusion; obsolete duplicate of rxn08570, rxn09644
D-Glucosamine phosphate [outside] <=> D-Glucosamine phosphate [inside]
  D-Glucosamine 6-phosphate transport via phosphate antiport (periplasm), rxn13642; BiGG GAM6Pt, GAM6Pt6_2pp, GAMAN6Ptex, U221; also called D-Glucosamine 6-phosphate transport via phosphate antiport; D-glucosamine 6-phosphate reversible uniport; D-glucosamine 6-phosphate transport via diffusion; Transport of D-glucosamine 6-phosphate; obsolete duplicate of rxn05568, rxn08591
D-mannose-6-phosphate [outside] <=> D-mannose-6-phosphate [inside]
  Mannose-6-phosphate transport via phosphate antiport (periplasm), rxn13644; BiGG MAN6Pt6_2pp, MAN6Ptex; also called Mannose 6-phosphate transport via diffusion; Mannose-6-phosphate transport via phosphate antiport; obsolete duplicate of rxn08880
H2O [inside] + 2 Undecaprenyl-diphospho-N-acetylmuramoyl--N-acetylglucosamine-L-ala-D-glu-meso-2-6-diaminopimeloyl-D-ala-D-ala [inside] <=> 2 H+ [inside] + 2 Bactoprenyl diphosphate [outside] + two linked disacharide pentapeptide murein units (uncrosslinked, middle of chain) [outside]
  murein polymerizing transglycosylase, rxn13645; BiGG MPTG
3 H+ [outside] <=> 3 H+ [inside]
  sodium proton antiporter (H:NA is 1.5) (periplasm), rxn13646; dG'0 0.0 +/- 0.0 kcal/mol (Group contribution)
D-Alanine [outside] + Na+ [outside] <=> D-Alanine [inside] + Na+ [inside]
  D-Alanine-Sodium symp or ter, rxn13660; BiGG ALA_Dt4; also called D-Alanine-Sodium symporter
H2O [inside] + 2 H+ [inside] + Sulfite [inside] + 2 Cytochrome c3+ [outside] <=> Sulfate [inside] + 3 H+ [outside] + 2 Cytochrome c2+ [outside]
  L-aspartate oxidase, rxn13664; BiGG ASPO8
mql7 [outside] + 2 Co3+ [inside] <=> 2 H+ [inside] + 2 Co2+ [inside] + Menaquinone 7 [outside]
  Co(III) Reductase: S. oneidensis, rxn13678; BiGG CBLTR3; not balanced as written (MI:C:25/H:42)
2 Co3+ [inside] + methymenaquinol 7 [outside] <=> 2 H+ [inside] + 2 Co2+ [inside] + methylmenaquinone 7 [outside]
  Co(III) Reductase: S. oneidensis, rxn13679; BiGG CBLTR4
H+ [outside] + Co2+ [inside] <=> H+ [inside] + Co2+ [outside]
  TRANS-RXNBWI-115525.ce.maizeexp.CO+2_CO+2, rxn13681; BiGG COBALT2t3pp, COBALTt, COBALTt3; also called cobalt (Co+2) transport out via proton antiport; cobalt transp or t out via proton antip or ter; cobalt transport out via proton antiporter; obsolete duplicate of rxn08240
1.5 mql7 [outside] + chromate [inside] <=> H2O [inside] + 1.5 Menaquinone 7 [outside] + Cr(OH)3 [inside]
  Chromium (VI) Reductase, rxn13683; BiGG CRMR; not balanced as written (MI:C:37.500/H:65|CI:2)
2 H+ [inside] + chromate [inside] + 1.5 methymenaquinol 7 [outside] <=> H2O [inside] + Cr(OH)3 [inside] + 1.5 methylmenaquinone 7 [outside]
  Chromium (VI) Reductase, rxn13684; BiGG CRMR2
1.5 NADH [outside] + 3.5 H+ [inside] + chromate [inside] <=> H2O [inside] + 1.5 NAD [outside] + Cr(OH)3 [inside]
  Chromium (VI) Reductase, rxn13685; BiGG CRMR3
H+ [outside] + chromate [outside] <=> H+ [inside] + chromate [inside]
  chromate transp or t in/out via proton symp or t, rxn13686; BiGG CRO4t6; also called chromate transport in/out via proton symport
DMSO [inside] + mql7 [outside] <=> H2O [inside] + Methyl sulfide [inside] + Menaquinone 7 [outside]
  Dimethyl sulfoxide reductase (Menaquinol 7), rxn13692; not balanced as written (MI:C:25/H:42)
DMSO [inside] + methymenaquinol 7 [outside] <=> H2O [inside] + Methyl sulfide [inside] + methylmenaquinone 7 [outside]
  Dimethyl sulfoxide reductase (methylmenaquinol 7), rxn13693
2 Fe+3 [inside] + mql7 [outside] <=> 2 H+ [inside] + 2 Fe+2 [inside] + Menaquinone 7 [outside]
  Fe (III) Reductase (menaquinone 7: 2H per 2 e-), rxn13702; BiGG FER3; not balanced as written (MI:C:25/H:42)
2 Fe+3 [inside] + methymenaquinol 7 [outside] <=> 2 H+ [inside] + 2 Fe+2 [inside] + methylmenaquinone 7 [outside]
  Fe (III) Reductase (methylmenaquinone 7: 2H per 2 e-), rxn13703; BiGG FER4
Formamide [inside] <=> Formamide [outside]
  F or mamide efflux, rxn13708; dG'0 0.0 +/- 1.1 kcal/mol (Group contribution); BiGG FRMDt; also called Formamide efflux
H+ [outside] + Glycerate [outside] <=> H+ [inside] + Glycerate [inside]
  D-glycerate transp or t (proton symp or t), rxn13711; dG'0 0.0 +/- 0.9 kcal/mol (Group contribution); MetaCyc TRANS-RXN0-523; BiGG GLYCAt2rpp, GLYCRt2; also called D-glycerate transport (proton symport); D-glycerate transport via proton symport, reversible; D-glycerate:proton symport; obsolete duplicate of rxn08644
Menaquinone 7 [inside] + H2 [outside] <=> mql7 [inside]
  Hydrogenase (menaquinone-7), rxn13715; BiGG HYD5i; not balanced as written (MI:C:-25/H:-42)
H2 [inside] + methylmenaquinone 7 [outside] <=> methymenaquinol 7 [outside]
  Hydrogenase (methylmenaquinone-7), rxn13716; BiGG HYD6i
H+ [outside] + Mg [inside] <=> H+ [inside] + Mg [outside]
  TRANS-RXNBWI-115525.ce.maizeexp.MG+2_MG+2, rxn13722; BiGG MGt3; also called magnesium transp or t out via proton antip or ter; magnesium transport out via proton antiporter
2 H+ [inside] + mql7 [outside] + Manganese(IV) oxide [inside] <=> 2 H2O [inside] + Mn2+ [inside] + Menaquinone 7 [outside]
  Manganese oxide reductase, rxn13723; not balanced as written (MI:C:25/H:42)
2 H+ [inside] + methymenaquinol 7 [outside] + Manganese(IV) oxide [inside] <=> 2 H2O [inside] + Mn2+ [inside] + methylmenaquinone 7 [outside]
  Manganese oxide reductase, rxn13724
H+ [outside] + Ni2+ [inside] <=> H+ [inside] + Ni2+ [outside]
  nickel transp or t in/out via proton antip or ter, rxn13730; BiGG NI2t3pp, NIt3; also called nickel transport in/out via proton antiporter; nickle (Ni+2) transport out via proton antiport; obsolete duplicate of rxn08990
Undecaprenyl-diphospho-N-acetylmuramoyl--N-acetylglucosamine-L-ala-D-glu-meso-2-6-diaminopimeloyl-D-ala-D-ala [outside] <=> H+ [inside] + Bactoprenyl diphosphate [outside] + PeptidoglycansubunitofEscherichiacoli [inside]
  Peptidoglycan subunit synthesis, rxn13740; BiGG PPTGSe
H+ [inside] + Sulfite [inside] + 3 mql7 [outside] <=> 3 H2O [inside] + H+ [outside] + H2S [inside] + 3 Menaquinone 7 [outside]
  Sulfite Reductase (menaquinone), rxn13745; BiGG SO3R2; not balanced as written (MI:C:75/H:126)
Sulfite [inside] + 3 methymenaquinol 7 [outside] <=> 3 H2O [inside] + H2S [inside] + 3 methylmenaquinone 7 [outside]
  Sulfite Reductase (methylmenaquinone), rxn13746; BiGG SO3R3
H+ [outside] + L-Threonine [inside] <=> H+ [inside] + L-Threonine [outside]
  L-threonine transp or t out via proton antip or t, rxn13747; dG'0 0.0 +/- 1.2 kcal/mol (Group contribution); MetaCyc TRANS-RXN0-0244; BiGG THRt2pp, THRt3; Rhea 28995, 28996, 28997, 28998; also called L-threonine efflux transport via proton antiport; L-threonine transport out via proton antiport; L-threonine:proton antiport; TRANS-RXN-244.cp; obsolete duplicate of rxn09304
H+ [inside] + (CH3)3NO [inside] + Ubiquinol-8 [outside] => H2O [inside] + (CH3)3N [inside] + Ubiquinone-8 [outside]
  Trimethylamine N-oxide reductase (ubiquinol 8), rxn13748
H2S2O3 [inside] + mql7 [outside] <=> H+ [inside] + Sulfite [inside] + H2S [inside] + Menaquinone 7 [outside]
  Thiosulfate Reductase, rxn13749; BiGG TSULR3; not balanced as written (MI:C:25/H:42)
H2S2O3 [inside] + methymenaquinol 7 [outside] <=> H+ [inside] + Sulfite [inside] + H2S [inside] + methylmenaquinone 7 [outside]
  Thiosulfate Reductase, rxn13750; BiGG TSULR4
2 H+ [inside] + Tetrathionate [outside] + mql7 [inside] <=> 2 H+ [outside] + 2 H2S2O3 [outside] + Menaquinone 7 [inside]
  Tetrathionate Reductase, rxn13751; BiGG TTTNTR3; not balanced as written (MI:C:25/H:42)
Tetrathionate [inside] + methymenaquinol 7 [outside] <=> 2 H2S2O3 [inside] + methylmenaquinone 7 [outside]
  Tetrathionate Reductase, rxn13752; BiGG TTTNTR4
NADH [inside] + H+ [inside] + 2 Na+ [inside] + Ubiquinone-8 [inside] => NAD [inside] + 2 Na+ [outside] + Ubiquinol-8 [inside]
  NADH-Ubiquinone Oxid or eductase (Na+ translocating), rxn13753; also called NADH-Ubiquinone Oxidoreductase (Na+ translocating)
mql7 [outside] + Uranyl [inside] <=> 2 H+ [inside] + Menaquinone 7 [outside] + Uranium dioxide [inside]
  Uranyl Reductase, rxn13754; BiGG URNR3; not balanced as written (MI:C:25/H:42|CI:2)
methymenaquinol 7 [outside] + Uranyl [inside] <=> 2 H+ [inside] + methylmenaquinone 7 [outside] + Uranium dioxide [inside]
  Uranyl Reductase, rxn13755; BiGG URNR4; not balanced as written (CI:2)
L-Ascorbate [outside] + Phosphoenolpyruvate [inside] => Pyruvate [inside] + L-Ascorbate 6-phosphate [inside]
  L-ascorbate transport via PEP:Pyr PTS, rxn13758; dG'0 -9.9 +/- 0.4 kcal/mol (eQuilibrator); MetaCyc RXN0-2461; BiGG ASCBpts, ASCBptspp; also called RXN0-2461.cp; obsolete duplicate of rxn08158
H+ [outside] + Arsenate [outside] <=> H+ [inside] + Arsenate [inside]
  Arsenite transp or ter, rxn13759; MetaCyc TRANS-RXN0-550; BiGG ARSt; also called Arsenite transporter; arsenate:proton symport
Isoprene [outside] <=> Isoprene [inside]
  Isoprene diffusion, rxn13765
S-Ribosylhomocysteine [inside] <=> S-Ribosylhomocysteine [outside]
  S-Adenosyl-L-homocysteine transporter, rxn13778
3-4-dihydroxy-2-butanone4-phosphate [inside] <=> 3-4-dihydroxy-2-butanone4-phosphate [outside]
  3,4-Dihydroxy-2-butanone 4-phosphate transporter, rxn13779; dG'0 0.0 +/- 1.0 kcal/mol (Group contribution)
2 H+ [outside] + Dephospho-CoA [outside] <=> 2 H+ [inside] + Dephospho-CoA [inside]
  Dephospho-CoA transporter, rxn13781
NADP [inside] + GLCN [outside] <=> NADPH [inside] + H+ [inside] + 2-Dehydro-D-gluconate [outside]
  2-dehydro-D-gluconate reductase extracellular (NADPH) (irreversible), rxn13790; dG'0 3.4 +/- 0.7 kcal/mol (openTECR)
2-Dehydro-D-gluconate [outside] <=> 2-Dehydro-D-gluconate [inside]
  2-dehydro-D-gluconate transport (irreversible), rxn13791; also called ketogluconate transport via diffusion; obsolete duplicate of rxn12784
H2O [inside] + ATP [inside] + GABA [outside] => ADP [inside] + Phosphate [inside] + H+ [inside] + GABA [inside]
  4-Aminobutyrate transport via ABC system, rxn13794; dG'0 -6.3 +/- 0.1 kcal/mol (eQuilibrator); MetaCyc TRANS-RXN-480
5-Methylthioadenosine [inside] <=> 5-Methylthioadenosine [outside]
  5mta transport irreversible, extracellular, rxn13799; also called 5-Methylthioadenosine transport via diffusion
H2O [inside] + ATP [inside] + Aerobactin [outside] => ADP [inside] + Phosphate [inside] + H+ [inside] + Aerobactin [inside]
  Aerobactin transport via ABC system, rxn13800; dG'0 -6.3 +/- 0.1 kcal/mol (eQuilibrator); BiGG ARBTNabcpp; obsolete duplicate of rxn08143
L-Arginine [outside] + Agmatine [inside] <=> L-Arginine [inside] + Agmatine [outside]
  Arginine:Agmatine antiporter, rxn13809; MetaCyc RXN0-2162; BiGG ARGAGMt7pp; Rhea 29651, 29652, 29653, 29654; also called Arginine/agmatine antiport; RXN0-2162.cp; arginine:agmatine antiport; obsolete duplicate of rxn08152
L-Ascorbate [outside] + H+ [outside] <=> L-Ascorbate [inside] + H+ [inside]
  ascorbate transport, rxn13811; MetaCyc TRANS-RXN-208
H+ [outside] + Cd2+ [inside] <=> H+ [inside] + Cd2+ [outside]
  TRANS-RXNAVI-26352.ce.brachyexp.CD+2_CD+2, rxn13814; MetaCyc TRANS-RXN0-244; BiGG CD2t3pp; Rhea 28739, 28740, 28741, 28742; also called Cd2+:proton antiport; TRANS-RXN0-244.cp; cadmium (Cd+2) transport out via proton antiport; obsolete duplicate of rxn08196
2 Cytochrome c3+ [outside] + Ubiquinol-8 [outside] <=> 2 H+ [inside] + 2 Cytochrome c2+ [outside] + Q [outside]
  cytochrome-c reductase (ubiquinone), rxn13820; not balanced as written (MI:C:-30/H:-46|CI:2)
0.5 O2 [inside] + 2.5 H+ [inside] + Ubiquinol-8 [inside] <=> H2O [inside] + 2.5 H+ [outside] + Q [inside]
  cytochrome oxidase bo3 (ubiquinol-8: 2.5 protons), rxn13821; not balanced as written (MI:C:-30/H:-48)
5'-Deoxyadenosine [inside] <=> 5'-Deoxyadenosine [outside]
  deoxyadenosine transport, rxn13822
ATP [inside] + CoA [inside] + Myristic acid [outside] <=> PPi [inside] + AMP [inside] + Myristoyl-CoA [inside]
  fatty-acid--CoA ligase (n-C14:0) transport, rxn13828; dG'0 -3.2 +/- 1.6 kcal/mol (dGPredictor)
ATP [inside] + CoA [inside] + Palmitate [outside] <=> PPi [inside] + AMP [inside] + Palmitoyl-CoA [inside]
  fatty-acid--CoA ligase (hexadecanoate) transport, rxn13829; dG'0 -3.2 +/- 1.6 kcal/mol (dGPredictor)
Formate [inside] + 3 H+ [inside] + Q [inside] <=> CO2 [inside] + 2 H+ [outside] + Ubiquinol-8 [inside]
  formate dehydrogenase (quinone-8: 2 protons), rxn13830; not balanced as written (MI:C:30/H:48)
H2O [inside] + ATP [inside] + Fe [outside] => ADP [inside] + Phosphate [inside] + Fe [inside] + H+ [inside]
  iron (II) transport via ABC system, rxn13831; dG'0 -6.3 +/- 0.1 kcal/mol (eQuilibrator)
H2O [inside] + ATP [inside] + N-Formyl-L-methionine [outside] => ADP [inside] + Phosphate [inside] + H+ [inside] + N-Formyl-L-methionine [inside]
  N-formyl-L-methionine transport via ABC system, rxn13832; dG'0 -6.3 +/- 0.1 kcal/mol (eQuilibrator)
NADP [inside] + D-Glucose [outside] <=> NADPH [inside] + H+ [inside] + Gluconolactone [outside]
  glucose 1-dehydrogenase (NADP) extracellular, rxn13834; dG'0 -0.4 +/- 0.7 kcal/mol (openTECR)
H2O [inside] + Gluconolactone [outside] => H+ [inside] + GLCN [outside]
  Gluconolactonase, rxn13836; dG'0 -8.0 +/- 1.7 kcal/mol (dGPredictor)
H+ [outside] + Glutarate [outside] <=> H+ [inside] + Glutarate [inside]
  glutarate transport via h+ symport, rxn13837; dG'0 0.0 +/- 1.0 kcal/mol (Group contribution)
H2O [inside] + ATP [inside] + H+ [inside] + K+ [outside] => ADP [inside] + Phosphate [inside] + 2 H+ [outside] + K+ [inside]
  H+/K+-exchanging ATPase, rxn13842; dG'0 -6.3 +/- 0.1 kcal/mol (eQuilibrator); Rhea 22044, 22045, 22046, 22047
H2O [inside] + ATP [inside] + D-Mannose [outside] => ADP [inside] + Phosphate [inside] + H+ [inside] + D-Mannose [inside]
  D-mannose transport via ABC system, rxn13849; dG'0 -6.3 +/- 0.1 kcal/mol (eQuilibrator)
H2O [inside] + ATP [inside] + D-Mannitol [outside] => ADP [inside] + Phosphate [inside] + H+ [inside] + D-Mannitol [inside]
  TRANS-RXNAVI-26732.ce.brachyexp.MANNITOL_MANNITOL, rxn13853; dG'0 -6.3 +/- 0.1 kcal/mol (eQuilibrator); MetaCyc RXN-23380
H+ [outside] + cis,cis-Muconate [outside] <=> H+ [inside] + cis,cis-Muconate [inside]
  muconate transport in via proton symport, rxn13854
NADH [inside] + 3 H+ [inside] + Q [inside] <=> NAD [inside] + 2 H+ [outside] + Ubiquinol-8 [inside]
  NADH dehydrogenase (ubiquinone-8 & 2 protons), rxn13856; not balanced as written (MI:C:30/H:48)
2 H+ [inside] + Nitrate [inside] + Ubiquinol-8 [inside] <=> H2O [inside] + 2 H+ [outside] + Nitrite [inside] + Q [inside]
  Nitrate reductase (Ubiquinol-8), rxn13862; not balanced as written (MI:C:-30/H:-47|CI:1)
H+ [outside] + 2-oxohexanedioic acid [outside] <=> H+ [inside] + 2-oxohexanedioic acid [inside]
  2-oxohexanedioic acid transport in via proton symport, rxn13865
H2O [inside] + ATP [inside] + Pseudomonas aeruginosa A-band lipopolysaccharide [inside] => ADP [inside] + Phosphate [inside] + H+ [inside] + Pseudomonas aeruginosa A-band lipopolysaccharide [outside]
  A-band LPS efflux transporter via ABC system, rxn13875; dG'0 -6.3 +/- 0.1 kcal/mol (eQuilibrator)
H2O [inside] + ATP [inside] + Peptide [outside] => ADP [inside] + Phosphate [inside] + H+ [inside] + Peptide [inside]
  peptide transport in via ABC transport, rxn13886; dG'0 -6.3 +/- 0.1 kcal/mol (eQuilibrator)
Zn2+ [inside] + H+ [outside] <=> Zn2+ [outside] + H+ [inside]
  TRANS-RXNBWI-115525.ce.maizeexp.ZN+2_ZN+2, rxn13919; MetaCyc TRANS-RXN0-200; BiGG ZN2t3pp; Rhea 28839, 28840, 28841, 28842; also called TRANS-RXN0-200.cp; TRANS-RXNBWI-115525; Zn2+:proton antiport; zinc (Zn+2) transport out via proton antiport; obsolete duplicate of rxn09389